ModelSEED biochemistry: compounds

1-18:0-2-18:2-digalactosyldiacylglycerol (cpd25158): formula C51H92O15, charge 0, mass 944.0; SMILES CCCCC/C=C\C/C=C\CCCCCCCC(=O)OC(COC(=O)CCCCCCCCCCCCCCCCC)COC1OC(COC2OC(CO)C(O)C(O)C2O)C(O)C(O)C1O; InChIKey LPBAMPCYPXNOQL-MLWYYCKJSA-N; synonyms 1-octadecanoyl-2-(9Z,12Z-octadecadienoyl)-3-O-[alpha-D-galactosyl-(1->6)-O-beta-D-galactosyl]-sn-glycerol; 18:0-18:2-DGDG; MetaCyc CPD-8307; reaction: UDP-galactose + 1-18:0-2-18:2-monogalactosyldiacylglycerol <=> UDP + H+ + 1-18:0-2-18:2-digalactosyldiacylglycerol (rxn22697)
1,2(9Z-octadecenoyl)-3-O-[alpha-D-galactosyl-(1->6)-O-beta-D-galactosyl]-sn-glycerol (cpd25159): formula C51H92O15, charge 0, mass 944.0; SMILES CCCCCCCC/C=C\CCCCCCCC(=O)OCC(COC1OC(COC2OC(CO)C(O)C(O)C2O)C(O)C(O)C1O)OC(=O)CCCCCCC/C=C\CCCCCCCC; InChIKey DDDKCJOQVXKASV-CLFAGFIQSA-N; synonyms 1-18:1-2-18:1-digalactosyldiacylglycerol; 18:1-18:1-DGDG; MetaCyc CPD-8308; reaction: UDP-galactose + 1,2-(9Z-octadecenoyl)-3-O-beta-D-galactosyl-sn-glycerol <=> UDP + H+ + 1,2(9Z-octadecenoyl)-3-O-[alpha-D-galactosyl-(1->6)-O-beta-D-galactosyl]-sn-glycerol (rxn22698)
1-18:0-2-18:3-digalactosyldiacylglycerol (cpd25160): formula C51H90O15, charge 0, mass 942.0; SMILES CC/C=C\C/C=C\C/C=C\CCCCCCCC(=O)OC(COC(=O)CCCCCCCCCCCCCCCCC)COC1OC(COC2OC(CO)C(O)C(O)C2O)C(O)C(O)C1O; InChIKey PPVUDDOGWKXFPF-HLMRNWPHSA-N; synonyms 1-octadecanoyl-2-(9Z,12Z,15Z-octadecatrienoyl)-3-O-[alpha-D-galactosyl-(1->6)-O-beta-D-galactosyl]-sn-glycerol; 18:0-18:3-DGDG; MetaCyc CPD-8309; reaction: UDP-galactose + 1-18:0-2-18:3-monogalactosyldiacylglycerol <=> UDP + H+ + 1-18:0-2-18:3-digalactosyldiacylglycerol (rxn22699)
1-(9Z-octadecenoyl)-2-(9Z,12Z-octadecadienoyl)-3-O-[alpha-D-galactosyl-(1->6)-O-beta-D-galactosyl]-sn-glycerol (cpd25161): formula C51H90O15, charge 0, mass 942.0; SMILES CCCCC/C=C\C/C=C\CCCCCCCC(=O)OC(COC(=O)CCCCCCC/C=C\CCCCCCCC)COC1OC(COC2OC(CO)C(O)C(O)C2O)C(O)C(O)C1O; InChIKey KCWRXTZCUNBOLH-RQOIEFAZSA-N; synonyms 1-18:1-2-18:2-digalactosyldiacylglycerol; 18:1-18:2-DGDG; MetaCyc CPD-8310; reaction: UDP-galactose + 1-(9Z-octadecenoyl)-2-(9Z,12Z-octadecadienoyl)-3-O-beta-D-galactosyl-sn-glycerol <=> UDP + H+ + 1-(9Z-octadecenoyl)-2-(9Z,12Z-octadecadienoyl)-3-O-[alpha-D-galactosyl-(1->6)-O-beta-D-galactosyl]-sn-glycerol (rxn22700)
1-(9Z-octadecenoyl)-2-(9Z,12Z,15Z-octadecatrienoyl)-3-O-[alpha-D-galactosyl-(1->6)-O-beta-D-galactosyl]-sn-glycerol (cpd25162): formula C51H88O15, charge 0, mass 940.0; SMILES CC/C=C\C/C=C\C/C=C\CCCCCCCC(=O)OC(COC(=O)CCCCCCC/C=C\CCCCCCCC)COC1OC(COC2OC(CO)C(O)C(O)C2O)C(O)C(O)C1O; InChIKey OTTULVKDNCZNKY-XEKZTXPJSA-N; synonyms 1-18:1-2-18:3-digalactosyldiacylglycerol; 18:1-18:3-DGDG; MetaCyc CPD-8311; reaction: UDP-galactose + 1-(9Z-octadecenoyl)-2-(9Z,12Z,15Z-octadecatrienoyl)-3-O-beta-D-galactosyl-sn-glycerol <=> UDP + H+ + 1-(9Z-octadecenoyl)-2-(9Z,12Z,15Z-octadecatrienoyl)-3-O-[alpha-D-galactosyl-(1->6)-O-beta-D-galactosyl]-sn-glycerol (rxn22701)
1-18:0-2-16:1-monogalactosyldiacylglycerol (cpd25163): formula C43H80O10, charge 0, mass 756.0; SMILES CCCCCCCC/C=C\CCCCCC(=O)O[C@H](COC(=O)CCCCCCCCCCCCCCCCC)CO[C@@H]1O[C@H](CO)[C@H](O)[C@H](O)[C@H]1O; InChIKey HGXOEZRIOVHLNF-CINMOFIISA-N; synonyms 1-octadecanoyl-2-(7Z-hexadecenoyl)-3-O-beta-D-galactosyl-sn-glycerol; 18:0-16:1-MGDG; MetaCyc CPD-8312
1-18:0-2-16:3-monogalactosyldiacylglycerol (cpd25164): formula C43H76O10, charge 0, mass 752.0; SMILES CC/C=C\C/C=C\C/C=C\CCCCCC(=O)OC(COC(=O)CCCCCCCCCCCCCCCCC)COC1OC(CO)C(O)C(O)C1O; InChIKey OAYQCCFWZIIWFU-QQQLBLNKSA-N; synonyms 1-octadecanoyl-2-(7Z,10Z,13Z-hexadecatrienoyl)-3-O-beta-D-galactosyl-sn-glycerol; 18:0-16:3-MGDG; MetaCyc CPD-8313
1-18:0-2-18:1-monogalactosyldiacylglycerol (cpd25165): formula C45H84O10, charge 0, mass 784.0; SMILES CCCCCCCC/C=C\CCCCCCCC(=O)OC(COC(=O)CCCCCCCCCCCCCCCCC)COC1OC(CO)C(O)C(O)C1O; InChIKey STIYDDOYHOERHV-ZZEZOPTASA-N; synonyms 1-octadecanoyl-2-(9Z-octadecenoyl)-3-O-beta-D-galactosyl-sn-glycerol; 18:0-18:1-MGDG; MetaCyc CPD-8314; reaction: UDP-galactose + 1-18:0-2-18:1-monogalactosyldiacylglycerol <=> UDP + H+ + 1-18:0-2-18:1-digalactosyldiacylglycerol (rxn22696)
1-18:0-2-18:2-monogalactosyldiacylglycerol (cpd25166): formula C45H82O10, charge 0, mass 782.0; SMILES CCCCC/C=C\C/C=C\CCCCCCCC(=O)OC(COC(=O)CCCCCCCCCCCCCCCCC)COC1OC(CO)C(O)C(O)C1O; InChIKey UINNZTXASUBFNN-MLWYYCKJSA-N; synonyms 1-octadecanoyl-2-(9Z,12Z-octadecadienoyl)-3-O-beta-D-galactosyl-sn-glycerol; 18:0-18:2-MGDG; MetaCyc CPD-8315; reaction: UDP-galactose + 1-18:0-2-18:2-monogalactosyldiacylglycerol <=> UDP + H+ + 1-18:0-2-18:2-digalactosyldiacylglycerol (rxn22697)
1,2-(9Z-octadecenoyl)-3-O-beta-D-galactosyl-sn-glycerol (cpd25167): formula C45H82O10, charge 0, mass 782.0; SMILES CCCCCCCC/C=C\CCCCCCCC(=O)OCC(COC1OC(CO)C(O)C(O)C1O)OC(=O)CCCCCCC/C=C\CCCCCCCC; InChIKey FYKCSQSTKDUTFT-CLFAGFIQSA-N; synonyms 1-18:1-2-18:1-monogalactosyldiacylglycerol; 18:1-18:1-MGDG; MetaCyc CPD-8316; reaction: UDP-galactose + 1,2-(9Z-octadecenoyl)-3-O-beta-D-galactosyl-sn-glycerol <=> UDP + H+ + 1,2(9Z-octadecenoyl)-3-O-[alpha-D-galactosyl-(1->6)-O-beta-D-galactosyl]-sn-glycerol (rxn22698)
1-(9Z-octadecenoyl)-2-(9Z,12Z-octadecadienoyl)-3-O-beta-D-galactosyl-sn-glycerol (cpd25168): formula C45H80O10, charge 0, mass 780.0; SMILES CCCCC/C=C\C/C=C\CCCCCCCC(=O)OC(COC(=O)CCCCCCC/C=C\CCCCCCCC)COC1OC(CO)C(O)C(O)C1O; InChIKey WJVJJQWZSIYMIV-RQOIEFAZSA-N; synonyms 1-18:1-2-18:2-monogalactosyldiacylglycerol; 18:1-18:2-MGDG; MetaCyc CPD-8317; reaction: UDP-galactose + 1-(9Z-octadecenoyl)-2-(9Z,12Z-octadecadienoyl)-3-O-beta-D-galactosyl-sn-glycerol <=> UDP + H+ + 1-(9Z-octadecenoyl)-2-(9Z,12Z-octadecadienoyl)-3-O-[alpha-D-galactosyl-(1->6)-O-beta-D-galactosyl]-sn-glycerol (rxn22700)
1-18:0-2-18:3-monogalactosyldiacylglycerol (cpd25169): formula C45H80O10, charge 0, mass 780.0; SMILES CC/C=C\C/C=C\C/C=C\CCCCCCCC(=O)OC(COC(=O)CCCCCCCCCCCCCCCCC)COC1OC(CO)C(O)C(O)C1O; InChIKey UHPLILYACSUFNX-HLMRNWPHSA-N; synonyms 1-octadecanoyl-2-(9Z,12Z,15Z-octadecatrienoyl)-3-O-beta-D-galactosyl-sn-glycerol; 18:0-18:3-MGDG; MetaCyc CPD-8318; reaction: UDP-galactose + 1-18:0-2-18:3-monogalactosyldiacylglycerol <=> UDP + H+ + 1-18:0-2-18:3-digalactosyldiacylglycerol (rxn22699)
1-(9Z-octadecenoyl)-2-(9Z,12Z,15Z-octadecatrienoyl)-3-O-beta-D-galactosyl-sn-glycerol (cpd25170): formula C45H78O10, charge 0, mass 778.0; SMILES CC/C=C\C/C=C\C/C=C\CCCCCCCC(=O)O[C@H](COC(=O)CCCCCCC/C=C\CCCCCCCC)CO[C@@H]1O[C@H](CO)[C@H](O)[C@H](O)[C@H]1O; InChIKey PFWZPGMLARSXSL-HJXQFYLASA-N; synonyms 1-18:1-2-18:3-monogalactosyldiacylglycerol; 18:1-18:3-MGDG; MetaCyc CPD-8319; reaction: UDP-galactose + 1-(9Z-octadecenoyl)-2-(9Z,12Z,15Z-octadecatrienoyl)-3-O-beta-D-galactosyl-sn-glycerol <=> UDP + H+ + 1-(9Z-octadecenoyl)-2-(9Z,12Z,15Z-octadecatrienoyl)-3-O-[alpha-D-galactosyl-(1->6)-O-beta-D-galactosyl]-sn-glycerol (rxn22701)
1-20:0-2-18:3-monogalactosyldiacylglycerol (cpd25252): formula C47H84O10, charge 0, mass 808.0; SMILES CC/C=C\C/C=C\C/C=C\CCCCCCCC(=O)O[C@H](COC(=O)CCCCCCCCCCCCCCCCCCC)CO[C@@H]1O[C@H](CO)[C@H](O)[C@H](O)[C@H]1O; InChIKey STRLTNHXYYRBAL-GEWSOVSMSA-N; synonyms 1-eicosanoyl-2-(9Z,12Z,15Z-octadecatrienoyl)-3-O-beta-D-galactosyl-sn-glycerol; 1-icosanoyl-2-(9Z,12Z,15Z-octadecatrienoyl)-3-O-beta-D-galactosyl-sn-glycerol; 20:0-18:3-MGDG; MetaCyc CPD-8414; reaction: UDP-galactose + 1-20:0-2-18:3-monogalactosyldiacylglycerol <=> UDP + H+ + 1-20:0-2-18:3-digalactosyldiacylglycerol (rxn22702)
1-(11Z-eicosenoyl)-2-(9Z,12Z-octadecadienoyl)-3-O-beta-D-galactosyl-sn-glycerol (cpd25253): formula C47H84O10, charge 0, mass 808.0; SMILES CCCCC/C=C\C/C=C\CCCCCCCC(=O)O[C@H](COC(=O)CCCCCCCCC/C=C\CCCCCCCC)CO[C@@H]1O[C@H](CO)[C@H](O)[C@H](O)[C@H]1O; InChIKey STYROSBXCMJWTP-WHMCBPJOSA-N; synonyms 1-(11Z-icosenoyl)-2-(9Z,12Z-octadecadienoyl)-3-O-beta-D-galactosyl-sn-glycerol; 1-20:1-2-18:2-monogalactosyldiacylglycerol; 20:1-18:2-MGDG; MetaCyc CPD-8415; reaction: UDP-galactose + 1-(11Z-eicosenoyl)-2-(9Z,12Z-octadecadienoyl)-3-O-beta-D-galactosyl-sn-glycerol <=> UDP + H+ + 1-(11Z-eicosenoyl)-2-(9Z,12Z-octadecadienoyl)-3-O-[alpha-D-galactosyl-(1->6)-O-beta-D-galactosyl]-sn-glycerol (rxn22703)
1-(11Z-eicosenoyl)-2-(9Z,12Z,15Z-octadecatrienoyl)-3-O-beta-D-galactosyl-sn-glycerol (cpd25254): formula C47H82O10, charge 0, mass 806.0; SMILES CC/C=C\C/C=C\C/C=C\CCCCCCCC(=O)O[C@H](COC(=O)CCCCCCCCC/C=C\CCCCCCCC)CO[C@@H]1O[C@H](CO)[C@H](O)[C@H](O)[C@H]1O; InChIKey RFISTGNMPQFAGY-KKKXAECXSA-N; synonyms 1-(11Z-icosenoyl)-2-(9Z,12Z,15Z-octadecatrienoyl)-3-O-beta-D-galactosyl-sn-glycerol; 1-20:1-2-18:3-monogalactosyldiacylglycerol; 20:1-18:3-MGDG; MetaCyc CPD-8416; reaction: UDP-galactose + 1-(11Z-eicosenoyl)-2-(9Z,12Z,15Z-octadecatrienoyl)-3-O-beta-D-galactosyl-sn-glycerol <=> UDP + H+ + 1-(11Z-eicosenoyl)-2-(9Z,12Z,15Z-octadecatrienoyl)-3-O-[alpha-D-galactosyl-(1->6)-O-beta-D-galactosyl]-sn-glycerol (rxn22704)
1-(11Z,14Z-eicosadienoyl)-2-(9Z,12Z-octadecadienoyl)-3-O-beta-D-galactosyl-sn-glycerol (cpd25255): formula C47H82O10, charge 0, mass 806.0; SMILES CCCCC/C=C\C/C=C\CCCCCCCCCC(=O)OC[C@H](CO[C@@H]1O[C@H](CO)[C@H](O)[C@H](O)[C@H]1O)OC(=O)CCCCCCC/C=C\C/C=C\CCCCC; InChIKey KBFFMOUGPCKKNN-SGRNSSRJSA-N; synonyms 1-(11Z,14Z-icosadienoyl)-2-(9Z,12Z-octadecadienoyl)-3-O-beta-D-galactosyl-sn-glycerol; 1-20:2-2-18:2-monogalactosyldiacylglycerol; 20:2-18:2-MGDG; MetaCyc CPD-8417; reaction: UDP-galactose + 1-(11Z,14Z-eicosadienoyl)-2-(9Z,12Z-octadecadienoyl)-3-O-beta-D-galactosyl-sn-glycerol <=> UDP + H+ + 1-(11Z,14Z-eicosadienoyl)-2-(9Z,12Z-octadecadienoyl)-3-O-[alpha-D-galactosyl-(1->6)-O-beta-D-galactosyl]-sn-glycerol (rxn22705)
1-(11Z,14Z-eicosadienoyl)-2-(9Z,12Z,15Z-octadecatrienoyl)-3-O-beta-D-galactosyl-sn-glycerol (cpd25256): formula C47H80O10, charge 0, mass 804.0; SMILES CC/C=C\C/C=C\C/C=C\CCCCCCCC(=O)O[C@H](COC(=O)CCCCCCCCC/C=C\C/C=C\CCCCC)CO[C@@H]1O[C@H](CO)[C@H](O)[C@H](O)[C@H]1O; InChIKey RNGKHZPXUIWJKS-RCKSZMODSA-N; synonyms 1-(11Z,14Z-icosadienoyl)-2-(9Z,12Z,15Z-octadecatrienoyl)-3-O-beta-D-galactosyl-sn-glycerol; 1-20:2-2-18:3-monogalactosyldiacylglycerol; 20:2-18:3-MGDG; MetaCyc CPD-8418; reaction: UDP-galactose + 1-(11Z,14Z-eicosadienoyl)-2-(9Z,12Z,15Z-octadecatrienoyl)-3-O-beta-D-galactosyl-sn-glycerol <=> UDP + H+ + 1-(11Z,14Z-eicosadienoyl)-2-(9Z,12Z,15Z-octadecatrienoyl)-3-O-[alpha-D-galactosyl-(1->6)-O-beta-D-galactosyl]-sn-glycerol (rxn22706)
1-(11Z,14Z,17Z-eicosatrienoyl)-2-(9Z,12Z,15Z-octadecatrienoyl)-3-O-beta-D-galactosyl-sn-glycerol (cpd25257): formula C47H78O10, charge 0, mass 802.0; SMILES CC/C=C\C/C=C\C/C=C\CCCCCCCCCC(=O)OC[C@H](CO[C@@H]1O[C@H](CO)[C@H](O)[C@H](O)[C@H]1O)OC(=O)CCCCCCC/C=C\C/C=C\C/C=C\CC; InChIKey BSJYVSJVSCNAMN-MKYLUZAQSA-N; synonyms 1-(11Z,14Z,17Z-icosatrienoyl)-2-(9Z,12Z,15Z-octadecatrienoyl)-3-O-beta-D-galactosyl-sn-glycerol; 1-20:3-2-18:3-monogalactosyldiacylglycerol; 20:3-18:3-MGDG; MetaCyc CPD-8419; reaction: UDP-galactose + 1-(11Z,14Z,17Z-eicosatrienoyl)-2-(9Z,12Z,15Z-octadecatrienoyl)-3-O-beta-D-galactosyl-sn-glycerol <=> UDP + H+ + 1-(11Z,14Z,17Z-eicosatrienoyl)-2-(9Z,12Z,15Z-octadecatrienoyl)-3-O-[alpha-D-galactosyl-(1->6)-O-beta-D-galactosyl]-sn-glycerol (rxn22707)
1-(11Z-eicosenoyl)-2-(9Z,12Z-octadecadienoyl)-3-O-[alpha-D-galactosyl-(1->6)-O-beta-D-galactosyl]-sn-glycerol (cpd25258): formula C53H94O15, charge 0, mass 970.0; SMILES CCCCC/C=C\C/C=C\CCCCCCCC(=O)OC(COC(=O)CCCCCCCCC/C=C\CCCCCCCC)COC1OC(COC2OC(CO)C(O)C(O)C2O)C(O)C(O)C1O; InChIKey JRVGRZKNPYWDJL-FSZVMMKHSA-N; synonyms 1-(11Z-icosenoyl)-2-(9Z,12Z-octadecadienoyl)-3-O-[alpha-D-galactosyl-(1->6)-O-beta-D-galactosyl]-sn-glycerol; 1-20:1-2-18:2-digalactosyldiacylglycerol; 20:1-18:2-DGDG; MetaCyc CPD-8420; reaction: UDP-galactose + 1-(11Z-eicosenoyl)-2-(9Z,12Z-octadecadienoyl)-3-O-beta-D-galactosyl-sn-glycerol <=> UDP + H+ + 1-(11Z-eicosenoyl)-2-(9Z,12Z-octadecadienoyl)-3-O-[alpha-D-galactosyl-(1->6)-O-beta-D-galactosyl]-sn-glycerol (rxn22703)